Collagen type XXIII trimer
Organism: Rattus norvegicus
Complex Portal accession: CPX-50
Also called: Type XXIII collagen
Assembly: Homotrimer

Type II orientated transmembrane collagen.

Properties: Triple-helices consisting of about 1000 amino acids per chain forming a coiled coil structure. Each polypeptide forms a left-handed helix in which every third residue, glycine, comes into the centre of the superhelix.

Gene Ontology: extracellular matrix structural constituent (GO:0005201); collagen type XXIII trimer (GO:1990322)

Components:
Col23a1 (Collagen alpha-1(XXIII) chain, UniProt Q810Y4), 3 copies

Evidence: physical interaction evidence used in manual assertion (ECO:0000353); intact:EBI-10095858
References: PMID 1916105, PMID 17876790, PMID 12644459